Pathway figure: Comparative Ionomics and Metabolic Responses and Adaptive Strategies of Cotton to Salt and Alkali Stress
Paper: Comparative Ionomics and Metabolic Responses and Adaptive Strategies of Cotton to Salt and Alkali Stress. Jiaxin Guo, et al. Front Plant Sci. 2022;13:871387. PMC9084190, F9

Caption: Changes of KEGG pathway metabolites in Cotton Roots under salt alkali stress. The histogram describes the content of corresponding differential metabolites under the three treatments. The control was white, gray under salt stress and black under alkali stress. Metabolic pathways were constructed according to KEGG (http://www.genome.jp/kegg/) metabolic database.
